Regulator: ARHGAP30
Type: protein
Organism: Homo sapiens
Identifier: Q7Z6I6
Protein name: Rho GTPase-activating protein 30

Targets:
ARHGAP30 down-regulates the activity of CDC42 as a GTPase-activating protein. PMID 32203420
ARHGAP30 down-regulates the activity of RAC1 as a GTPase-activating protein. PMID 32203420
ARHGAP30 down-regulates the activity of RHOA as a GTPase-activating protein. PMID 32203420